1-22:0-2-18:2-phosphatidylcholine (cpd25216) in ModelSEED biochemistry

formula C48H92NO8P, charge 0, mass 841.0; SMILES CCCCC/C=C\C/C=C\CCCCCCCC(=O)O[C@H](COC(=O)CCCCCCCCCCCCCCCCCCCCC)COP(=O)([O-])OCC[N+](C)(C)C; InChIKey LDQMGTRKTWSKIW-QGXZLJJESA-N

Synonyms: 1-docosanoyl-2-(9Z,12Z-octadecadienoyl)-sn-glycero-3-phosphocholine; 22:0-18:2-PC; phosphatidylcholine (1-22:0-2-18:2)

MetaCyc CPD-8379

Formed in:
- H2O [inside] + ATP [inside] + 1-22:0-2-18:2-phosphatidylcholine [inside] => ADP [inside] + Phosphate [inside] + H+ [inside] + 1-22:0-2-18:2-phosphatidylcholine [outside] (rxn18307, EC 3.6.3.1)